MNXR185263: reaction in the MetaNetX namespace

Reaction: L-ascorbate (MNXM727871) + O2 (MNXM735438) + Portulacaxanthin II (MNXM739078) = Dopaxanthin (MNXM737501) + H2O (WATER)
Not balanced or not checked.
Compounds:
- L-ascorbate (MNXM727871; chebi:38290), C6H7O6, charge -1, SMILES O=C1O[C@H]([C@@H](O)CO)C([O-])=C1O
- O2 (MNXM735438; chebi:15379), O2, charge 0, SMILES O=O
- Portulacaxanthin II (MNXM739078; chebi:8341), C18H18N2O7, charge 0, SMILES O=C(O)C1=C/C(=C/C=N\[C@@H](CC2=CC=C(O)C=C2)C(=O)O)C[C@@H](C(=O)O)N1
- Dopaxanthin (MNXM737501; chebi:4700), C18H18N2O8, charge 0, SMILES O=C(O)C1=C/C(=C/C=N\[C@@H](CC2=CC(O)=C(O)C=C2)C(=O)O)C[C@@H](C(=O)O)N1
- H2O (WATER; mnx:WATER), H2O, charge 0, SMILES [H]O[H]

The same reaction in each source database:
- ModelSEED rxn43607: O2 + L-Ascorbate + H+ + Portulacaxanthin II = H2O + Dopaxanthin
